Relations of Homo sapiens CASP8AP2 in Comparative Toxicogenomics Database, through Pathway Commons
Pathway Commons computed the links between genes from records about chemicals. Many just mean that two genes share a chemical or a treatment in the cited papers.

CASP8AP2 has its expression controlled by TNF [PMID 30096344].
CASP8AP2 is affected by 1-chloro-2,4-dinitrobenzene; 2,2',4,4'-Tetrabromodiphenyl ether [PMID 27589474]; 8'-apo-beta,psi-caroten-8'-al [PMID 17034753]; Arsenic Trioxide [PMID 23673342]; Cuprizon [PMID 34122009]; FR900359 [PMID 37730182]; N(alpha)-methyl-L-tryptophan [PMID 31054353]; Resveratrol [PMID 19167446]; aflatoxin B1 [PMID 30157460]; aflatoxin M1 [PMID 30928695]; aristolochic acid A [PMID 33212167]; atrazine [PMID 22378314]; benzatropine [PMID 34122009]; benzo[a]pyrene [PMID 30157460]; benzo[a]pyrene diol epoxide I [PMID 20382639]; caffeine [PMID 35688186]; cannabidiol [PMID 33244087]; cisplatin [PMID 27594783]; copper(II) sulfate [PMID 19549813]; coumarin [PMID 35688186]; coumestrol [PMID 19167446]; daidzein [PMID 27424125]; daidzein 7-O-beta-D-glucoside [PMID 27424125]; diethylstilbestrol [PMID 36621641]; doxorubicin [PMID 29803840].
CASP8AP2 is affected by formaldehyde [PMID 20655997]; genistein [PMID 15256057, 27424125]; genistein 7-O-beta-D-glucoside [PMID 27424125]; glycitein [PMID 27424125]; glycitin [PMID 27424125]; ketoconazole [PMID 36621641]; methyl methanesulfonate [PMID 23649840]; paracetamol [PMID 22230336]; perfluorooctane-1-sulfonic acid [PMID 27153767]; propylparaben [PMID 24481588]; silver molecular entity [PMID 30096344]; sodium arsenite [PMID 17879257]; valproic acid [PMID 28001369].